A KEGG ortholog group

Functional classification
- KEGG Orthology (KO) > Brite Hierarchies > Protein families: signaling and cellular processes > Transporters
- Transporters > Other transporters > Others

The ortholog described above: iron-regulated surface determinant protein H
KEGG ortholog K25121
Symbol: isdH, harA

Cross-references
- COG: COG5386
- TC: 9.A.39.1.2

References
- Dryla A et al. High-affinity binding of the staphylococcal HarA protein to haptoglobin and hemoglobin involves a domain with an antiparallel eight-stranded beta-barrel fold. J Bacteriol 189:254-64 (2007) doi:10.1128/JB.01366-06
